beta-D-Glucosyl-1,4-N-acetyl-D-glucosaminyldiphosphoundecaprenol (cpd02933) in ModelSEED biochemistry

formula C69H113NO17P2, charge -2, mass 1289.0; SMILES CC(=O)N[C@H]1[C@@H](OP(=O)([O-])OP(=O)([O-])OC/C=C(/C)CC/C=C(/C)CC/C=C(/C)CC/C=C(/C)CC/C=C(/C)CC/C=C(/C)CC/C=C(/C)CC/C=C(/C)CC/C=C(\C)CC/C=C(\C)CCC=C(C)C)O[C@H](CO)[C@@H](O[C@@H]2O[C@H](CO)[C@@H](O)[C@H](O)[C@H]2O)[C@@H]1O; InChIKey UUCCUHBMBRNBLG-RDRPKIEGSA-L

Synonyms: 2-acetamido-2-deoxy-4-O-beta-D-glucopyranosyl-1-O-{[({[(2Z,6Z,10Z,14Z,18Z,22Z,26Z,30Z,34E,38E)-3,7,11,15,19,23,27,31,35,39,43-undecamethyltetratetraconta-2,6,10,14,18,22,26,30,34,38,42-undecaen-1-yl]oxy}phosphinato)oxy]phosphinato}-alpha-D-glucopyranose; Glc-GlcNAc-PP-undecaprenol(2-); beta-D-Glc-(1->4)-alpha-D-GlcNAc-PP-undecaprenol; beta-D-Glc-(1->4)-alpha-D-GlcNAc-diphospho-ditrans,octacis-undecaprenol; beta-D-glucosyl-(1->4)-N-acetyl-alpha-D-glucosaminyl di-trans,octa-cis-undecaprenyl diphosphate; beta-D-glucosyl-(1->4)-N-acetyl-alpha-D-glucosaminyl di-trans,octa-cis-undecaprenyl diphosphate(2-); beta-D-glucosyl-(1->4)-N-acetyl-alpha-D-glucosaminyl-diphospho-ditrans,octacis-undecaprenol

KEGG C04830, G10501; MetaCyc BETA-D-GLUCOSYL-14-N-ACETYL-D-GLUCOSAMI; ChEBI 132174

Formed in:
- UDP-glucose + Undecaprenyl diphospho N-acetyl-glucosamine <=> UDP + H+ + beta-D-Glucosyl-1,4-N-acetyl-D-glucosaminyldiphosphoundecaprenol (rxn04130, EC 2.4.1.188)
- Undecaprenyl diphospho N-acetyl-glucosamine + UDP-GLUCOSE <=> UDP + H+ + beta-D-Glucosyl-1,4-N-acetyl-D-glucosaminyldiphosphoundecaprenol (rxn17548, EC 2.4.1.188)